# TRF1 telomere length regulation complex

Organism: Homo sapiens

## Subunits
Telomeric repeat-binding factor 1 (TERF1, UniProt P54274). Binds the telomeric double-stranded 5'-TTAGGG-3' repeat and negatively regulates telomere length. Involved in the regulation of the mitotic spindle. Component of the shelterin complex (telosome) that is involved in the regulation of telomere length and protection. Shelterin associates with arrays of double-stranded 5'-TTAGGG-3' repeats added by telomerase and protects chromosome ends; without its protective activity, telomeres are no longer hidden from the DNA damage surveillance and chromosome ends are inappropriately processed by DNA repair pathways.
TERF1-interacting nuclear factor 2 (TINF2, UniProt Q9BSI4). Component of the shelterin complex (telosome) that is involved in the regulation of telomere length and protection. Shelterin associates with arrays of double-stranded TTAGGG repeats added by telomerase and protects chromosome ends; without its protective activity, telomeres are no longer hidden from the DNA damage surveillance and chromosome ends are inappropriately processed by DNA repair pathways. Plays a role in shelterin complex assembly. Isoform 1 may have additional role in tethering telomeres to the nuclear matrix.
Tankyrase-1 (TNKS, UniProt O95271), EC 2.4.2.30. Poly-ADP-ribosyltransferase involved in various processes such as Wnt signaling pathway, telomere length and vesicle trafficking. Acts as an activator of the Wnt signaling pathway by mediating poly-ADP-ribosylation (PARsylation) of AXIN1 and AXIN2, 2 key components of the beta-catenin destruction complex: poly-ADP-ribosylated target proteins are recognized by RNF146, which mediates their ubiquitination and subsequent degradation. Also mediates PARsylation of BLZF1 and CASC3, followed by recruitment of RNF146 and subsequent ubiquitination. Mediates PARsylation of TERF1, thereby contributing to the regulation of telomere length. Involved in centrosome maturation during prometaphase by mediating PARsylation of HEPACAM2/MIKI. May also regulate vesicle trafficking and modulate the subcellular distribution of SLC2A4/GLUT4-vesicles. May be involved in spindle pole assembly through PARsylation of NUMA1.